Aldonic-Acids (cpd22322) in ModelSEED biochemistry

formula C2H3O3R, charge 0; SMILES *C(=O)C(O)O

Synonyms: an aldonate; an aldonic acid

MetaCyc Aldonic-Acids

Formed in:
- H2O + Acceptor + Aldoses <=> Aldonic-Acids + Donor-H2 (rxn26390, EC 1.1.5.-)
- Aldonic-Acids [inside] <=> Aldonic-Acids [outside] (rxn58686)